Drug: Oxyclozanide (INN)
KEGG drug D08320
Also called: Zanil [veterinary] (TN)

Properties:
Formula: C13H6Cl5NO3
Exact mass: 398.8790
Mol weight: 401.45

Efficacy:
Anthelmintic

Comment:
veterinary medicine
Salicylanilide derivative

Cross-references:
CAS: 2277-92-1
PubChem: 96025007
LigandBox: D08320
